N-carbamoylsarcosine amidase
Rhea reaction RHEA:20057

Enzyme classification: EC 3.5.1.59, N-carbamoylsarcosine amidase
Equation: N-carbamoylsarcosine + H2O + 2 H(+) = sarcosine + NH4(+) + CO2
Left side:
- N-carbamoylsarcosine [N-carbamoylsarcosinate]: CHEBI:57490; formula C4H7N2O3, charge -1; SMILES CN(CC(=O)[O-])C(N)=O
- H2O [water]: CHEBI:15377; formula H2O, charge 0; SMILES O
- 2 x H(+) [hydron]: CHEBI:15378; formula H, charge 1; SMILES [H+]
Right side:
- sarcosine [sarcosine zwitterion]: CHEBI:57433; formula C3H7NO2, charge 0; SMILES C[NH2+]CC(=O)[O-]
- NH4(+) [ammonium]: CHEBI:28938; formula H4N, charge 1; SMILES [NH4+]
- CO2 [carbon dioxide]: CHEBI:16526; formula CO2, charge 0; SMILES O=C=O
Reaction SMILES (left to right): CN(CC(=O)[O-])C(N)=O.[H]O[H].[H+].[H+]>>C[NH2+]CC(=O)[O-].[H][N+]([H])([H])[H].O=C=O
Status: approved, chemically balanced.
Gene Ontology function: GO:0050127 N-carbamoylsarcosine amidase activity
Cross-references: M-CSA M0025; MetaCyc N-CARBAMOYLSARCOSINE-AMIDASE-RXN; KEGG R01563

Enzymes curated in Swiss-Prot (1 proteins, 1 organisms):
- Arthrobacter sp: N-carbamoylsarcosine amidase (P32400)

Literature: PMID:10903946, PMID:8913306, PMID:1381445
